Organism: Thermoanaerobacter pseudethanolicus (strain ATCC 33223 / 39E) (Clostridium thermohydrosulfuricum)

Sub-pathway: D-glyceraldehyde 3-phosphate and acetaldehyde from 2-deoxy-alpha-D-ribose 1-phosphate
Step 1 of 2: Phosphopentomutase, gene deoB (Teth39_1827), UniProt B0KCA9, EC 5.4.2.7
  2-deoxy-alpha-D-ribose 1-phosphate = 2-deoxy-D-ribose 5-phosphate [RHEA:27658]
  alpha-D-ribose 1-phosphate = D-ribose 5-phosphate [RHEA:18793]
  Cofactors: Mn(2+)
  Location: Cytoplasm
  Function: Isomerase that catalyzes the conversion of deoxy-ribose 1-phosphate (dRib-1-P) and ribose 1-phosphate (Rib-1-P) to deoxy-ribose 5-phosphate (dRib-5-P) and ribose 5-phosphate (Rib-5-P), respectively.
  Evidence for the pathway: by sequence model
Step 2 of 2: Deoxyribose-phosphate aldolase, gene deoC (Teth39_1364), UniProt B0KA53, EC 4.1.2.4
  2-deoxy-D-ribose 5-phosphate = D-glyceraldehyde 3-phosphate + acetaldehyde [RHEA:12821]
  Location: Cytoplasm
  Evidence for the pathway: by sequence model

Pathway: 2-deoxy-D-ribose 1-phosphate degradation (carbohydrate degradation) in Thermoanaerobacter pseudethanolicus (strain ATCC 33223 / 39E) (Clostridium thermohydrosulfuricum).
